EC 5.4.99.61: precorrin-8X methylmutase

Reaction catalysed:
- precorrin-8X + 3 H(+) = hydrogenobyrinate
Other names: HBA synthase; hydrogenobyrinic acid-binding protein; precorrin isomerase
Comments:
- The enzyme, which participates in the aerobic (late cobalt insertion) adenosylcobalamin biosynthesis pathway, catalyzes the conversion of precorrin-8X to hydrogenobyrinate by methyl rearrangement.
- The equivalent enzyme in the anaerobic pathway is EC 5.4.99.60.
- Formerly EC 5.4.1.2.
Class: Isomerases (EC 5.-.-.-) > Intramolecular transferases (EC 5.4.-.-) > Transferring other groups (EC 5.4.99.-)
Rhea reactions: precorrin-8X + 3 H(+) = hydrogenobyrinate (RHEA:22512)
Pathways recorded on its proteins:
- Cofactor biosynthesis; adenosylcobalamin biosynthesis; cob(II)yrinate a,c-diamide from precorrin-2 (aerobic route) (5)

Swiss-Prot proteins (5 in 5 organisms):
- Mycobacterium bovis (strain ATCC BAA-935 / AF2122/97): cobH (P63840)
- Mycobacterium tuberculosis (strain ATCC 25618 / H37Rv): cobH (P9WP87)
- Mycobacterium tuberculosis (strain CDC 1551 / Oshkosh): cobH (P9WP86)
- Pseudomonas aeruginosa (strain ATCC 15692 / DSM 22644 / CIP 104116 / JCM 14847 / LMG 12228 / 1C / PRS 101 / PAO1): cobH (Q9HZU2)
- Sinorhizobium sp: cobH (P21638)
